Data on one enzyme class from the literature (BRENDA)
Reaction: 3alpha-Hydroxyglycyrrhetinate + NADP+ = 3-oxoglycyrrhetinate + NADPH + H+
Natural substrates and products in [Clostridium] innocuum: 3alpha-hydroxyglycyrrhetic acid + NADP+ <=> 3-ketoglycyrrhetic acid + NADPH (oxidation of 3alpha-hydroxy group faster than reduction of 3-keto group) [Akao 1988]
Substrates and products in [Clostridium] innocuum: 3alpha-hydroxy-18alpha-glycyrrhetic acid + NADP+ <=> 3-keto-18alpha-glycyrrhetic acid + NADPH [Akao 1988]; 3alpha-hydroxyglycyrrhetic acid + NADP+ <=> 3-ketoglycyrrhetic acid + NADPH (oxidation of 3alpha-hydroxy group faster than reduction of 3-keto group, not accepted as substrates: 3beta-hydroxyglycyrrhetic acid, steroids or bile acids containing 3alpha-hydroxy or 3-keto group) [Akao 1988]
Cofactors in [Clostridium] innocuum: NADP+ [Akao 1988]; NADPH [Akao 1988]
Activators (+) in [Clostridium] innocuum: glycyrrhizin [Akao 2000]
Inhibitors (-) in [Clostridium] innocuum: glycyrrhetic acid [Akao 2000]
KM in [Clostridium] innocuum: 0.00027 mM for NADP+ [Akao 1988]; 0.001 mM for 3-Ketoglycyrrhetic acid [Akao 1988]; 0.002 mM for 3alpha-Hydroxyglycyrrhetic acid [Akao 1988]; 0.024 mM for NADPH [Akao 1988]
Localisation in [Clostridium] innocuum: soluble [Akao 1988]
Subunits in [Clostridium] innocuum: dimer (2 * 30000, SDS-PAGE) [Akao 1988]
Molecular weight in [Clostridium] innocuum: 30000 Da (2 * 30000, SDS-PAGE) [Akao 1988]; 53000 Da (gel filtration) [Akao 1988]
pH optimum in [Clostridium] innocuum: 6 (reduction of 3-keto group) [Akao 1988]; 8 (oxidation of 3alpha-hydroxy group) [Akao 1988]
Specific activity in Rattus norvegicus: 0.00002 µmol/min/mg (enzyme activity in microsomal fraction of liver homogenate) [Akao 1998]
Localisation in Rattus norvegicus: microsome [Akao 1998]
Source tissue in Rattus norvegicus: liver [Akao 1998]
Specific activity in gastrointestinal bacteria: 0.002 micromol/min/mg wet weight of gastrointestinal content [Akao 1997]
Source tissue in gastrointestinal bacteria: cecum [Akao 1997]

Enzyme: EC 1.1.1.230: 3alpha-hydroxyglycyrrhetinate dehydrogenase.
Class: Oxidoreductases > Acting on the CH-OH group of donors > With NAD+ or NADP+ as acceptor
Synonyms: dehydrogenase, 3alpha-hydroxyglycyrrhetinate
Protein in [Clostridium] innocuum: studied in [Akao 1988, Akao 2000]
Protein in Rattus norvegicus: studied in [Akao 1998]
Protein in gastrointestinal bacteria: of rat caecum [Akao 1997]

References:
[Akao 1988] Akao, T.; Akao, T.; Hattori, M.; Namba, T.; Kobashi, K. Purification and properties of 3alpha-hydroxyglycyrrhetinate dehydrogenase of Clostridium innocuum from human intestine (1988), J. Biochem., 103, 504-507.
[Akao 1997] Akao, T. Localization of enzymes involved in metabolism of glycyrrhizin in contents of rat gastrointestinal tract (1997), Biol. Pharm. Bull., 20, 122-126.
[Akao 1998] Akao, T. Distribution of enzymes involved in the metabolism of glycyrrhizin in various organs of rat (1998), Biol. Pharm. Bull., 21, 1036-1044.
[Akao 2000] Akao, T. Hasty effects on the metabolism of glycyrrhizin by Eubacterium sp. GLH with Ruminococcus sp. PO1-3 and Clstridium innocuum ES24-06 of human intestinal bacteria (2000), Biol. Pharm. Bull., 23, 6-11.